Pathway figure: Intracellular signaling pathways used to regulate the activity of estrogens, estrogen receptors, and selective estrogen receptor modulators on articular tissues
Paper: Osteoarthritis associated with estrogen deficiency. Jorge A Roman-Blas, et al. Arthritis Res Ther. 2009;11(5):241-241. PMC2787275, F3
Text mining of the figure suggests these Homo sapiens genes: GNAO1, GNAI1, GNAI2, GNAI3, GNAT1, GNAT2, GNAT3, GNAZ, GNAS, GNAL, GNAQ, GNA11, GNA14, GNA15, GNA12, GNA13, AKT1, AKT2, AKT3, CRK, MAPK14, MAPK1, AIMP2, GRAP2, AHSA1, POLDIP2, MAPK11, MAPK12, MAPK13, TF, BMPR2

Caption: Intracellular signaling pathways used to regulate the activity of estrogens, estrogen receptors, and selective estrogen receptor modulators on articular tissues. Pathway 1: canonical estrogen signaling pathway (estrogen response element (ERE)-dependent) - ligand-activated estrogen receptors (ERs) bind specifically to EREs in the promoter of target genes. Pathway 2: non-ERE estrogen signaling pathway - ligand-bound ERs interact with other transcription factors, such as activator protein (AP)-1, NF-κB and Sp1, forming complexes that mediate the transcription of genes whose promoters do not harbor EREs. Co-regulator molecules regulate the activity of the transcriptional complexes. Pathway 3: non-genomic estrogen signaling pathways - ERs and GP30 localized at or near the cell membrane might elicit the rapid response by activating the phosphatidylinositol-3/Akt (PI3K/Akt) and/or protein kinase C/mitogen activated protein kinase (PKC/MAPK) signal transduction pathways. Pathway 4: ligand-independent pathways - ERs can be stimulated by growth factors such as insulin-like growth factor (IGF)-1, transforming growth factor-β/mothers against decapentaplegic (TGF-β/SMAD), epidermal growth factor (EGF) and the Wnt/β-catenin signaling pathway in the absence of ligands, either by direct interaction or by MAP and PI3/Akt kinase-mediated phosphorylation. Since members of these signaling pathways are transcription factors, some of them, such as SMADs 3/4, can elicit estrogen responses by interacting with ER in the non-ERE-dependent genomic pathway. ERK, extracellular signal regulated kinase; GF, growth factor; GFR, growth factor receptor; MNAR, Modulator of nongenomic action of estrogen receptors; TF, transcription factor.
